Organism: Escherichia coli (strain SMS-3-5 / SECEC)

Regulator: HTH-type transcriptional repressor PurR, gene purR (EcSMS35_1538), UniProt B1LEM6
  Function: Is the main repressor of the genes involved in the de novo synthesis of purine nucleotides, regulating purB, purC, purEK, purF, purHD, purL, purMN and guaBA expression. PurR is allosterically activated to bind its cognate DNA by binding the purine corepressors, hypoxanthine or guanine, thereby effecting transcription repression.

Pathway: purine nucleotide biosynthesis (purine metabolism) in Escherichia coli (strain SMS-3-5 / SECEC).
